# ANKRD10
Organism: Homo sapiens
Identifier: Q9NXR5
Protein name: Ankyrin repeat domain-containing protein 10

Regulation collected from pathway and interaction resources:
1. TP73 (Tumor protein p73) regulates transcription of ANKRD10 [HTRIdb; PMID 21245298]

Intercellular roles and location: intracellular